MNXR164466: reaction in the MetaNetX namespace

Reaction: a Delta(14) steroid + formate + an oxidized flavin + H2O = a reduced flavin + O2 + a 14alpha-formylsteroid
Not balanced or not checked.
Compounds:
- a Delta(14) steroid (MNXM114633; chebi:138031), C19H29*, charge 0, SMILES [*]C1CC=C2C3CCC4CCCCC4(C)C3CCC21C
- formate (MNXM39; chebi:15740), CHO2, charge -1, SMILES [H]C(=O)[O-]
- an oxidized flavin (MNXM729100; chebi:60531), C12H8N4O2*, charge -1, SMILES [*]N1C2=CC(C)=C(C)C=C2N=C2C(=O)[N-]C(=O)N=C21
- H2O (WATER; mnx:WATER), H2O, charge 0, SMILES [H]O[H]
- a reduced flavin (MNXM728238; chebi:62787), C12H11N4O2*, charge 0, SMILES [*]N1C2=CC(C)=C(C)C=C2NC2=C1NC(=O)NC2=O
- O2 (MNXM735438; chebi:15379), O2, charge 0, SMILES O=O
- a 14alpha-formylsteroid (MNXM743733; metacycM:14a-formylsteroids), C20H31O*, charge 0, SMILES [*]C1CC[C@@]2(C=O)C3CCC4CCCCC4(C)C3CCC12C

The same reaction in each source database:
- MetaCyc RXN-19830: a 14alpha-formylsteroid + dioxygen + a reduced [NADPH-hemoprotein reductase] => a Delta14steroid + formate + H2O + an oxidized [NADPH-hemoprotein reductase] + H+
